Organism: Bacillus subtilis subsp. subtilis str. 168
Source: Abasy Atlas
Method: natural decomposition of the regulatory network into locally independent modules

Genes:
- cssR: transcriptional regulatory protein CssR
- cssS: sensor histidine kinase
- htrA: serine protease Do-like HtrA
- htrB: serine protease Do-like HtrB
- yuxN: HTH-type transcriptional regulator YuxN
- yuzO: hypothetical protein

Regulatory module: Module M75: regulation of transcription, DNA-templated
Enriched processes: regulation of transcription, DNA-templated (GO:0006355, q = 2.5e-02)
